Type: protein
Organism: Homo sapiens

Curated causal relations that act on it:
- ARVCF (Splicing regulator ARVCF) stabilizes [this protein] by binding.
  Evidence (PMID 14610055; Homo sapiens, HCT-116 cell): To clarify the role of p120 in mammalian cells, we have knocked down p120 with siRNA in cells expressing epithelial (E-), placental (P-), neuronal (N-), and vascular endothelial (VE-) cadherins. We report that each of these cadherins, as well as α- and β-catenins, were rapidly degraded in the absence of p120, resulting in loss of cell–cell adhesion. The effect was clearly dose dependent, indicating that p120 expression levels may directly determine cadherin levels. Degradation of p120-uncoupled cadherin occurred after its arrival at the surface, indicating that p120 regulates cadherin turnover at the level of internalization or recycling. p120 homologues ARVCF and δ-catenin could substitute for p120, so at least one family member is likely required to maintain adhesion. Thus, cadherin complexes are rapidly turned over and degraded in mammalian cells in the absence of direct interaction with p120 or a p120 family member.
- CTNND1 (Catenin delta-1) stabilizes [this protein] by binding.
  Evidence (PMID 14610055; Homo sapiens, HUAEC cell): To clarify the role of p120 in mammalian cells, we have knocked down p120 with siRNA in cells expressing epithelial (E-), placental (P-), neuronal (N-), and vascular endothelial (VE-) cadherins. We report that each of these cadherins, as well as α- and β-catenins, were rapidly degraded in the absence of p120, resulting in loss of cell–cell adhesion. The effect was clearly dose dependent, indicating that p120 expression levels may directly determine cadherin levels. Degradation of p120-uncoupled cadherin occurred after its arrival at the surface, indicating that p120 regulates cadherin turnover at the level of internalization or recycling. p120 homologues ARVCF and δ-catenin could substitute for p120, so at least one family member is likely required to maintain adhesion. Thus, cadherin complexes are rapidly turned over and degraded in mammalian cells in the absence of direct interaction with p120 or a p120 family member.
- CTNND2 (Catenin delta-2) stabilizes [this protein] by binding.
  Evidence (PMID 14610055; Homo sapiens, HCT-116 cell): To clarify the role of p120 in mammalian cells, we have knocked down p120 with siRNA in cells expressing epithelial (E-), placental (P-), neuronal (N-), and vascular endothelial (VE-) cadherins. We report that each of these cadherins, as well as α- and β-catenins, were rapidly degraded in the absence of p120, resulting in loss of cell–cell adhesion. The effect was clearly dose dependent, indicating that p120 expression levels may directly determine cadherin levels. Degradation of p120-uncoupled cadherin occurred after its arrival at the surface, indicating that p120 regulates cadherin turnover at the level of internalization or recycling. p120 homologues ARVCF and δ-catenin could substitute for p120, so at least one family member is likely required to maintain adhesion. Thus, cadherin complexes are rapidly turned over and degraded in mammalian cells in the absence of direct interaction with p120 or a p120 family member.
- calcium(2+) (small molecule) up-regulates the activity of [this protein] by chemical activation.
  Evidence (PMID 22535893; Homo sapiens): Cadherins are Ca(2+)-dependent cell-cell adhesion molecules that play critical roles in animal morphogenesis.
- PTPRB (Receptor-type tyrosine-protein phosphatase beta) up-regulates the activity of [this protein] by dephosphorylation.
  Evidence (PMID 19015309; Homo sapiens): Because we had shown previously that VE-PTP supports VE-cadherin function when exogenously expressed in transfected cells, we expected it to be expressed at endothelial cell contacts. Indeed, tyrosine phosphorylation of VE-cadherin is reduced by VE-PTP in COS-7 and CHO cells.
- SRC (Proto-oncogene tyrosine-protein kinase Src) up-regulates [this protein] by phosphorylation at Tyr685 (LDARPSLyAQVQKPP).
  Evidence (PMID 16909109; Homo sapiens, ovary): In vitro src assay, the ve-cadherin cytoplasmic domain is directly phosphorylated by purified src as well as the tyrosine residue 685 (tyr)685-containing peptide finally, we found that in a vegf-induced wound-healing assay, cadherin adhesive activity was impaired by src kinase inhibitors.RPSLY(685)aqvq.
- ERG (Transcriptional regulator ERG) increases the expression of [this protein] by transcriptional regulation.
  Evidence (PMID 18195090; Homo sapiens): Erg overexpression resulted in an approximate 1.8-fold transactivation of VE-cadherin promoter activity. Thus, our data indicate that Erg drives constitutive VE-cadherin expression in human ECs
- SRC (Proto-oncogene tyrosine-protein kinase Src) down-regulates the activity of [this protein] by phosphorylation at Tyr658 (GEMDTTSyDVSVLNS), Tyr731 (PYDTLHIyGYEGSES).
  Evidence (PMID 16027153; Cricetulus griseus, CHO cell): cadherins also act to prevent epithelial cell motilityCadherin-cytoskeletal interactions occur through a number of adaptor proteins that interact with the C-terminal portion of the cadherin cytoplasmic tail, including the _-, _-, and _-catenin (6, 10). Additionally, VE-cadherin stability at the plasma membrane may be regulated by the binding of p120-catenin to the juxtamembrane region of the cytoplasmic tailWe show here that tyrosine phosphorylation of the adherens junction protein VE-cadherin at two critical tyrosines, Tyr-658 and Tyr-731, via tyrosine kinase activation or phosphatase inactivation was sufficient to prevent the binding of p120- and beta-catenin, respectively, to the cytoplasmic tail of VE-cadherinVE-cadherin becomes phosphorylated on Tyr-658 and/or Tyr-731 in response to Src kinase activity.

Regulated entity: CDH5
Identifier: P33151
Protein name: Cadherin-5